One subsystem of OptFlux repository model iCyn731, a genome-scale metabolic model of an organism that the file does not name: 4 reactions and 3 genes.
The model file names no subsystems; reactions are grouped by the subsystem or pathway that their identifiers have in BiGG, VMH, KEGG or MetaCyc, so a group may be only a fragment of its pathway.

reaction | equation | compartment | EC | gene rule | PMID
capecitabine hydrolase | H2O + Capecitabine => CO2 + 5'-Deoxy-5-fluorocytidine + 1-Pentanol | cytosol | 3.1.1.1 | Cyan7425_4397 | -
rxn12028 | H2O + Irinotecan <=> H+ + SN-38 + 1,4'-Bipiperidine-1'-carboxylic acid | cytosol | 3.1.1.1 | Cyan7425_4397 | -
rxn12030 | H2O + NPC <=> H+ + SN-38 + 4-Amino-1-piperidinecarboxylic acid | cytosol | 3.1.1.1 | Cyan7425_4397 | -
ATP:5-fluorouridine 5'-phosphotransferase | ATP + 5-Fluorouridine <=> ADP + 5-Fluorouridine monophosphate | cytosol | 2.7.1.48 | Cyan7425_4429 or Cyan7425_4433 | -

Subsystem: Drug metabolism - other enzymes